3-isopropylmalate dehydrogenase
KEGG ortholog K00052
Symbol: leuB, IMDH
EC: 1.1.1.85

Reactions catalysed
* 2-Oxobutanoate + CO2 + NADH + H+ <=> D-erythro-3-Methylmalate + NAD+ (R00994)
* (2R,3S)-3-Isopropylmalate + NAD+ <=> (2S)-2-Isopropyl-3-oxosuccinate + NADH + H+ (R04426)
* (2R,3S)-3-Isopropylmalate + NAD+ <=> 4-Methyl-2-oxopentanoate + CO2 + NADH + H+ (R10052)

Pathways
* Valine, leucine and isoleucine biosynthesis (map00290)
* C5-Branched dibasic acid metabolism (map00660)
* Metabolic pathways (map01100)
* Biosynthesis of secondary metabolites (map01110)
* 2-Oxocarboxylic acid metabolism (map01210)
* Biosynthesis of amino acids (map01230)

Modules
* Leucine biosynthesis, 2-oxoisovalerate => 2-oxoisocaproate (M00432)
* Isoleucine biosynthesis, pyruvate => 2-oxobutanoate (M00535)

Functional classification
* Enzymes > 1. Oxidoreductases > 1.1  Acting on the CH-OH group of donors > 1.1.1  With NAD+ or NADP+ as acceptor > 1.1.1.85  3-isopropylmalate dehydrogenase
* Enzymes of 2-oxocarboxylic acid metabolism [br01601.html] > 2-Oxoacid chain elongation

Genes in model organisms
* Saccharomyces cerevisiae (budding yeast): LEU2
* Arabidopsis thaliana (thale cress): IMD3, IMD2
* Escherichia coli K-12 MG1655: leuB
* Bacillus subtilis subsp. subtilis 168: leuB
* Schizosaccharomyces pombe (fission yeast): leu1
* Oryza sativa japonica (Japanese rice): 4333613
* Mycobacterium tuberculosis H37Rv: leuB
* Pseudomonas aeruginosa PAO1: leuB
* Synechocystis sp. PCC 6803: leuB

Cross-references
* COG: COG0473
* GO: 0003862

References
* Parsons SJ and Burns RO. Purification and properties of beta-isopropylmalate dehydrogenase. J Biol Chem 244:996-1003 (1969) PMID:4889950
* Howell DM et al. Identification of enzymes homologous to isocitrate dehydrogenase that are involved in coenzyme B and leucine biosynthesis in methanoarchaea. J Bacteriol 182:5013-6 (2000) doi:10.1128/JB.182.17.5013-5016.2000
